MNXR153030: rbs_371

Reaction: L-asparagine (MNXM1107821) + ATP (MNXM3) + tRNAAsn (MNXM90665) = diphosphate (MNXM11) + AMP (MNXM728294) + L-asparaginyl-tRNA(asn) (MNXM741180)
Not balanced or not checked.
Compounds:
- L-asparagine (MNXM1107821; chebi:58048), C4H8N2O3, charge 0, SMILES NC(=O)C[C@H]([NH3+])C(=O)[O-]
- ATP (MNXM3; chebi:30616), C10H12N5O13P3, charge -4, SMILES NC1=NC=NC2=C1N=CN2[C@@H]1O[C@H](COP(=O)([O-])OP(=O)([O-])OP(=O)([O-])[O-])[C@@H](O)[C@H]1O
- tRNAAsn (MNXM90665; metacycM:ASN-tRNAs), C28H34N11O21P3*, charge -3, SMILES [*]OP(=O)([O-])OC[C@H]1O[C@@H](N2C=CC(N)=NC2=O)[C@H](O)[C@@H]1OP(=O)([O-])OC[C@H]1O[C@@H](N2C=CC(N)=NC2=O)[C@H](O)[C@@H]1OP(=O)([O-])OC[C@H]1O[C@@H](N2C=NC3=C(N)N=CN=C32)[C@H](O)[C@@H]1O
- diphosphate (MNXM11; chebi:33019), HO7P2, charge -3, SMILES [H]OP(=O)([O-])OP(=O)([O-])[O-]
- AMP (MNXM728294; chebi:456215), C10H12N5O7P, charge -2, SMILES NC1=NC=NC2=C1N=CN2[C@@H]1O[C@H](COP(=O)([O-])[O-])[C@@H](O)[C@H]1O
- L-asparaginyl-tRNA(asn) (MNXM741180; seedM:cpd16182)

The same reaction in each source database:
- ModelSEED rxn11114 (rbs_371): ATP + L-Asparagine + tRNA(Asn) = PPi + AMP + L-asparaginyl-tRNA(asn)
